Glutamic acid and Glutamine metabolism ( Glutamic acid and Glutamine metabolism )
Source: INOH, through Pathway Commons. Organism: Homo sapiens.
Genes (10): CAD, CPS1, EPRS1, GAD1, GAD2, GCLC, GCLM, GSR, GSS, QARS1
Small molecules (16): 4-Aminobutanoate; Gln-tRNA(Gln); Glu-tRNA(Glu); Glutathione disulfide; L-cysteine; L-gamma-glutamyl-L-cysteine; L-glutamic acid; L-glutamine; adenosine 5'-monophosphate; ammonia; carbamoyl phosphate; carbon dioxide; glutathione; glycine; tRNA(Gln); tRNA(Glu)
These relations were computed from reaction records, so a cited paper may support only one of the underlying steps. Where INOH names a whole class, such as kinases, every member is listed, tested or not.

Binary relations derived from the pathway's reactions:
- Each of glycine, L-gamma-glutamyl-L-cysteine is consumed under control of GSS.
- L-glutamic acid is consumed under control of EPRS1, GAD1, GAD2, GCLC, GCLM.
- ammonia is consumed under control of CPS1.
- carbon dioxide is consumed under control of CAD, CPS1.
- glutathione is consumed under control of GSR.
- L-cysteine is consumed under control of GCLC, GCLM.
- L-glutamine is consumed under control of CAD, QARS1.
- tRNA(Gln) is consumed under control of QARS1.
- tRNA(Glu) is consumed under control of EPRS1.
- Each of glycine, L-gamma-glutamyl-L-cysteine is used to produce glutathione.
- L-glutamic acid is used to produce 4-Aminobutanoate, Glu-tRNA(Glu), L-gamma-glutamyl-L-cysteine, adenosine 5'-monophosphate.
- ammonia is used to produce carbamoyl phosphate.
- carbon dioxide is used to produce L-glutamic acid, carbamoyl phosphate.
- glutathione is used to produce Glutathione disulfide.
- L-cysteine is used to produce L-gamma-glutamyl-L-cysteine.
- L-glutamine is used to produce Gln-tRNA(Gln), L-glutamic acid, carbamoyl phosphate; adenosine 5'-monophosphate [PMID 911815, 1874447, 1998498, 2176490, 2564390, 2785919 and 25 more].
- tRNA(Gln) is used to produce Gln-tRNA(Gln), adenosine 5'-monophosphate.
- tRNA(Glu) is used to produce Glu-tRNA(Glu), adenosine 5'-monophosphate.
- CAD controls production of L-glutamic acid, carbamoyl phosphate.
- CPS1 controls production of carbamoyl phosphate.
- EPRS1 controls production of Glu-tRNA(Glu), adenosine 5'-monophosphate.
- Each of GAD1, GAD2 controls production of 4-Aminobutanoate [PMID 1924293, 8088791].
- Each of GCLC, GCLM controls production of L-gamma-glutamyl-L-cysteine.
- GSR controls production of Glutathione disulfide.
- GSS controls production of glutathione [PMID 18487201].
- QARS1 controls production of Gln-tRNA(Gln), adenosine 5'-monophosphate.
- glycine reacts with L-gamma-glutamyl-L-cysteine.
- L-glutamic acid reacts with L-cysteine, tRNA(Glu).
- ammonia reacts with carbon dioxide.
- carbon dioxide reacts with L-glutamine.
- L-glutamine reacts with tRNA(Gln).